L-valine biosynthesis in Corynebacterium kroppenstedtii (strain DSM 44385 / JCM 11950 / CIP 105744 / CCUG 35717)

Class: Amino-acid biosynthesis

Sub-pathway: L-valine from pyruvate
Step 2 of 4: Ketol-acid reductoisomerase (NADP(+)), gene ilvC (ckrop_1237), UniProt C4LJH6, EC 1.1.1.86
  (2R)-2,3-dihydroxy-3-methylbutanoate + NADP(+) = (2S)-2-acetolactate + NADPH + H(+) [RHEA:22068]
  (2R,3R)-2,3-dihydroxy-3-methylpentanoate + NADP(+) = (S)-2-ethyl-2-hydroxy-3-oxobutanoate + NADPH + H(+) [RHEA:13493]
  Cofactors: Mg(2+)
  Evidence for the pathway: by sequence model
Step 3 of 4: Dihydroxy-acid dehydratase, gene ilvD (ckrop_1242), UniProt C4LJI1, EC 4.2.1.9
  (2R)-2,3-dihydroxy-3-methylbutanoate => 3-methyl-2-oxobutanoate + H2O [RHEA:24809]
  (2R,3R)-2,3-dihydroxy-3-methylpentanoate => (S)-3-methyl-2-oxopentanoate + H2O [RHEA:27694]
  Cofactors: [2Fe-2S] cluster, Mg(2+)
  Function: Functions in the biosynthesis of branched-chain amino acids. Catalyzes the dehydration of (2R,3R)-2,3-dihydroxy-3-methylpentanoate (2,3-dihydroxy-3-methylvalerate) into 2-oxo-3-methylpentanoate (2-oxo-3-methylvalerate) and of (2R)-2,3-dihydroxy-3-methylbutanoate (2,3-dihydroxyisovalerate) into 2-oxo-3-methylbutanoate (2-oxoisovalerate), the penultimate precursor to L-isoleucine and L-valine, respectively.
  Evidence for the pathway: by sequence model
